MNXR119882: reaction in the MetaNetX namespace

Reaction: (4E)-4-(1H-Imidazol-5-ylmethylidene)-9-(2-methylbut-3-en-2-yl)-2,5,16-triazatetracyclo[7.7.0.02,7.010,15]hexadeca-10,12,14-triene-3,6-dione + 2 a reduced flavin + 2 O2 = Glandicoline A + 2 an oxidized flavin + 3 H2O
Not balanced or not checked.
EC numbers: 1.14.14

The same reaction in each source database:
- MetaCyc RXN-16140: roquefortine C + 2 dioxygen + 2 a reduced [NADPH-hemoprotein reductase] => glandicoline A + 3 H2O + 2 an oxidized [NADPH-hemoprotein reductase]
